UBE2D1: innate immunity interactions
Curated in InnateDB. Organism: Homo sapiens.

BIRC3 interacts with UBE2D1 (physical association). anti tag coimmunoprecipitation, kidney cell line, PMID 12525502; affinity chromatography technology, PMID 12525502
BIRC3 physically interacts with UBE2D1 (physical interaction; BIRC3 dna). chromatin immunoprecipitation assays, epithelial cell, prostate cancer cell line, PMID 15494311; cross-linking study, PMID 15494311
Complex of 3 interactors (ubiquitination reaction; BIRC2 as enzyme, BIRC2 as enzyme target, UBE2D1 as enzyme). enzymatic study, PMID 14960576; enzymatic study, PMID 18230607
Complex of 3 interactors (ubiquitination reaction; BIRC2 as enzyme, RIPK1 as enzyme target, UBE2D1 as enzyme). enzymatic study, kidney cell line, PMID 15147886
Complex of 3 interactors (ubiquitination reaction; BIRC3 as enzyme, BIRC3 as enzyme target, UBE2D1 as enzyme). enzymatic study, kidney cell line, PMID 15147886; enzymatic study, PMID 14960576
Complex of 3 interactors (ubiquitination reaction; BIRC3 as enzyme, RIPK1 as enzyme target, UBE2D1 as enzyme). enzymatic study, kidney cell line, PMID 15147886
Complex of 3 interactors (ubiquitination reaction; TRAF3 as enzyme, TRAF3 as enzyme target, UBE2D1 as enzyme). enzymatic study, PMID 19854139
Complex of 3 interactors (ubiquitination; Traip as enzyme, Traip as enzyme target, UBE2D1 as enzyme). enzymatic study, PMID 17544371
Complex of 3 interactors (ubiquitination; UBE2D1 as enzyme, RELA as enzyme target, UBA1 as enzyme). ubiquitination reaction, epithelial cell, cervical cancer cell line, PMID 14690596
Complex of 4 interactors (ubiquitination reaction; MDM2 as enzyme, IRF2 as enzyme target, UBA1 as enzyme, UBE2D1 as enzyme). enzymatic study, PMID 19032150
Complex of 4 interactors (ubiquitination reaction; TRIM23 as enzyme, UBA1 as enzyme, UBE2D1 as enzyme). enzymatic study, PMID 20724660
Complex of 4 interactors (ubiquitination; RNF125 as enzyme, DDX58 as enzyme target, UBA1 as enzyme, UBE2D1 as enzyme). ubiquitination reaction, PMID 17460044
Complex of 4 interactors (ubiquitination; RNF125 as enzyme, IFIH1 as enzyme target). ubiquitination reaction, PMID 17460044
Complex of 4 interactors (ubiquitination; UBE2D1 as enzyme, NFKBIA as enzyme target, BTRC as enzyme, UBA1 as enzyme). ubiquitination reaction, PMID 10437795
Complex of 5 interactors (ubiquitination reaction; Rnf41 as enzyme, Myd88 as enzyme target, UBE2D1 as enzyme, UBE2N as enzyme, TMEM189-UBE2V1 as enzyme). enzymatic study, PMID 19483718
Complex of 5 interactors (ubiquitination reaction; Rnf41 as enzyme, Tbk1 as enzyme target, UBE2D1 as enzyme, UBE2N as enzyme, TMEM189-UBE2V1 as enzyme). enzymatic study, PMID 19483718
MYCBP2 interacts with UBE2D1 (physical association). anti tag coimmunoprecipitation, kidney cell line, PMID 18308511
RNF125 physically interacts with UBE2D1 (physical interaction). two hybrid, PMID 17990982; two hybrid, PMID 19549727; enzymatic study, PMID 21571784
UBE2D1 interacts with BIRC2 (physical association). anti tag coimmunoprecipitation, kidney cell line, PMID 12525502; affinity chromatography technology, PMID 12525502
UBE2D1 physically interacts with XIAP (physical interaction). gst pull down, PMID 15218035; two hybrid, PMID 19549727; two hybrid, PMID 21113135; pull down, PMID 17318174; pull down, PMID 22825849; pull down, PMID 15749826; pull down, PMID 24975362
Ubiquitination reaction involving UBE2D1 and Traip (ubiquitination). enzymatic study, PMID 17544371